Pathway: VEGF Signaling
Organism: Homo sapiens
SIGNOR pathway: SIGNOR-VEGF

From Wikipedia.Vascular endothelial growth factor (VEGF), originally known as vascular permeability factor (VPF),[1] is a signal protein produced by cells that stimulates the formation of blood vessels. To be specific, VEGF is a sub-family of growth factors, the platelet-derived growth factor family of cystine-knot growth factors. They are important signaling proteins involved in both vasculogenesis (the de novo formation of the embryonic circulatory system) and angiogenesis (the growth of blood vessels from pre-existing vasculature)

Causal relations, from stimulus to outcome:
- VEGFD (Vascular endothelial growth factor D) [extracellular] up-regulates KDR [receptor] by binding.
  Evidence (PMID 9435229; Homo sapiens): Vegf-d is a ligand for both vegf receptors (vegfrs) vegfr-2 (flk1) and vegfr-3 (flt4) and can activate these receptors.
- VEGFA (Vascular endothelial growth factor A, long form) [extracellular] up-regulates KDR [receptor] by binding.
  Evidence (PMID 17658244; Homo sapiens, macrophage, monocyte): Binding of vegf to the receptor induces dimerisation and autophosphorylation of specific intracellular tyrosine residues. Activation of intracellular cascades results in proliferation, migration, survival and increased permeability.
- VEGFC (Vascular endothelial growth factor C) [extracellular] up-regulates KDR [receptor] by binding.
  Evidence (PMID 9435229; Homo sapiens, muscle, skeletal muscle, lung): Vegf-c is also a ligand for vegfr-2 (12), but the functional significance of this potential interaction in vivo is unknown
- KDR (Vascular endothelial growth factor receptor 2) [receptor] up-regulates KDR [receptor] by phosphorylation at Tyr1059 (DIYKDPDyVRKGDAR), Tyr1054 (FGLARDIyKDPDYVR), Tyr1175 (AQQDGKDyIVLPISE), Tyr996 (EEAPEDLyKDFLTLE), Tyr1214 (VCDPKFHyDNTAGIS), Tyr951 (RFRQGKDyVGAIPVD).
  Evidence (PMID 17658244; Homo sapiens, macrophage, monocyte): Binding of vegf to the receptor induces dimerisation and autophosphorylation of specific intracellular tyrosine residues. Activation of intracellular cascades results in proliferation, migration, survival and increased permeability.
  Evidence (PMID 10102632; Homo sapiens): Autophosphorylation of kdr in the kinase domain is required for maximal vegf-stimulated kinase activity and receptor internalizationthe intensity of vegf-induced autophosphorylation is significantly reduced when using receptor mutated at y996, confirming that this is a major site of autophosphorylation. Second, tyrosines 951 and 996 are the only two tyrosines in the receptor's kinase insert domain, and there is strong evidence from studies using the pdgfr and cfms that autophosphorylation of tyrosines in this domain leads to important signaling events.
- KDR [receptor] up-regulates the activity of PI3K (complex) by binding.
  Evidence (PMID 11278468; Homo sapiens): These results demonstrate that activation of VEGFR-2 results in activation of PI3K and that activation of PI3K/S6kinase pathway, but not Ras/MAPK, is responsible for VEGFR-2-mediated cell growth.
- KDR [receptor] up-regulates the activity of GRB2 by relocalization; regulator modified by phosphorylation:Tyr1175.
  Evidence (PMID 9405464; Sus scrofa domesticus, porcine aortic endothelial cell; VEGF pathway): In a similar fashion, KDR associates with Grb2 and Nck in a ligand-dependent fashion, suggesting Shc, Grb2, and Nck as potential candidates involved in the regulation of endothelial function.
- KDR [receptor] up-regulates PLCG1 by binding; regulator modified by phosphorylation:Tyr1175.
  Evidence (PMID 16835467; Homo sapiens): (vegfr) phosphorylated y1175 creates a binding site for phospholipase cgamma1 (plc-gamma1)
- KDR [receptor] up-regulates the activity of PTK2.
  Evidence (PMID 22264731; Mus musculus; VEGF pathway): Here we show that genetic or pharmacological FAK inhibition in ECs prevents VEGF-stimulated permeability downstream of VEGF receptor or Src tyrosine kinase activation in vivo. VEGF promotes tension-independent FAK activation
- PLCG1 (1-phosphatidylinositol 4,5-bisphosphate phosphodiesterase gamma-1) up-regulates 1D-myo-inositol 1,4,5-trisphosphate (small molecule) by chemical modification.
  Evidence (PMID 21918248; Homo sapiens): Phospholypase c is an enzyme which catalyzes the hydrolysis of phosphatidylinositol-4,5-biphosphate (p(4,5)p(2)) into second messangers inositol-1,4,5-triphosphate (ins(1,4,5)p3) and dag.
- PLCG1 up-regulates 1,2-diacyl-sn-glycerol (small molecule) by chemical modification.
  Evidence (PMID 21918248; Homo sapiens): Phospholypase c is an enzyme which catalyzes the hydrolysis of phosphatidylinositol-4,5-biphosphate (p(4,5)p(2)) into second messangers inositol-1,4,5-triphosphate (ins(1,4,5)p3) and dag.
- GRB2 (Growth factor receptor-bound protein 2) up-regulates the activity of SOS1 by relocalization.
  Evidence (PMID 10570290; Homo sapiens, U-937 cell; GRB2 associated guanine nucleotide exchange factor Sos activates Ras through the exchange of GDP for GTP): Grb2 binds and activates sos, which then activates ras, and this activates p110 independently of p85.
  Evidence (PMID 23452850; Mus musculus, embryonic cell line; GRB2 associated guanine nucleotide exchange factor Sos activates Ras through the exchange of GDP for GTP): Interaction domains of sos1/grb2 are finely tuned for cooperative control of embryonic stem cell fate.
  Evidence (PMID 8479541; Homo sapiens; GRB2 associated guanine nucleotide exchange factor Sos activates Ras through the exchange of GDP for GTP): Furthermore, our results indicate that the interaction domains of sos1 and grb2 have evolved so as to bind ligands not with maximal strength but with specificities and affinities that maintain cooperativity. Grb2 binds and activates sos, which then activates ras, and this activates p110 independently of p85.
- PTK2 (Focal adhesion kinase 1) up-regulates the activity of PXN by phosphorylation at Tyr118 (VGEEEHVySFPNKQK), Tyr31 (FLSEETPySYPTGNH).
  Evidence (PMID 15688067; Homo sapiens): Paxillin is phosphorylated by FAK–Src on Tyr31 and Tyr118, and this can also promote SH2-mediated binding of Crk to paxillin. Overexpressing paxillin that is mutated at these phosphorylation sites inhibits the turnover of focal contacts6 and cell motility, which therefore supports the presence of multiple routes for FAK–Src-mediated signalling in modulating the dynamics of cell adhesion sites.
- PTK2 up-regulates the activity of PXN by binding.
  Evidence (PMID 15688067; Homo sapiens): Focal adhesion kinase (FAK) is activated by growth factors and integrins during migration, and functions as a receptor-proximal regulator of cell motility. At contacts between cells and the extracellular matrix, FAK functions as an adaptor protein to recruit other focal contact proteins or their regulators, which affects the assembly or disassembly of focal contacts. Whereas it was first hypothesized that FAK might bind directly to the cytoplasmic tails of integrins, accumulated evidence supports an indirect association of FAK with integrins through binding to integrin-associated proteins such as paxillin and talin.
- PI3K (complex: PIK3R1, PIK3CA) up-regulates the quantity of PIP3 (small molecule) [receptor] by chemical modification.
  Evidence (PMID 24647478; Homo sapiens): Stimulation of tyrosine kinase receptors initiates a signaling cascade that activates pi3k. Activated pi3k uses pip2 to generate pip3, 24647478
  Evidence (PMID 12040186; Homo sapiens): The activated PI3K converts the plasma membrane lipid phosphatidylinositol-4,5-bisphosphate [PI(4,5)P2] to phosphatidylinositol-3,4,5-trisphosphate [PI(3,4,5)P3].
- PI3K (complex) up-regulates the quantity of PIP3 (small molecule) [receptor].
  Evidence (PMID 21798082; Homo sapiens): Phosphorylated irs then acts as docking site to recruit and activate phosphatidylinositol-3-kinase (pi3k) which phosphorylates membrane phospholipids, generating phosphoinositide-3,4,5-triphosphate (pip3) from phosphoinositide-4,5-biphosphate. (pip2).
- PIP3 (small molecule) [receptor] up-regulates the activity of PDPK1 by relocalization.
  Evidence (PMID 21798082; Homo sapiens): Pip3 acts in turn as a docking site for two kinases, phosphoinositide-dependent kinase 1 (PDK1) and AKT, and the subsequent phosphorylation of AKT at serine 308 by PDK1, leading to AKT activation.
- 1D-myo-inositol 1,4,5-trisphosphate (small molecule) up-regulates the activity of ITPR1 [receptor] by chemical activation.
  Evidence (PMID 24646566; Homo sapiens): The key event in activation of fluid secretion is an increase in intracellular [ca2+] ([ca2+]i) triggered by ip3-induced release of ca2+ from er via the ip3r. ip3rs determine the site of initiation and the pattern of [ca2+]i signal in the cell.
- 1D-myo-inositol 1,4,5-trisphosphate (small molecule) up-regulates PRKCA by chemical activation.
  Evidence (PMID 18593525; Homo sapiens): The hrh1 predominantly couples to g?q/11 proteins, leading to the activation of phospholipase c (plc) and subsequent release of the second messengers inositol trisphosphate (ip3) and diacylglycerol (dag) followed by the activation of pkc and the release of [ca2+]i.
- 1,2-diacyl-sn-glycerol (small molecule) up-regulates PRKCA by binding.
  Evidence (PMID 12954613; Homo sapiens; PKCs (PRKCA, PRKCB and PRKCG) are activated by calcium and diacylglycerol (DAG) in the presence of phosphatidylserine.): C1a domain is critical for the dag-induced activation of pkcalfa.Furthermore, calcium and diacylglycerol activate protein kinase c, resulting in the phosphorylation of a large variety of substrates.
- PXN (Paxillin) up-regulates Cell_migration (phenotype) (indirect).
  Evidence (PMID 18650496; Homo sapiens; VEGF pathway): Through the interactions of its multiple protein-protein binding modules, many of which are regulated by phosphorylation, paxillin serves as a platform for the recruitment of numerous regulatory and structural proteins that together control the dynamic changes in cell adhesion, cytoskeletal reorganization and gene expression that are necessary for cell migration and survival.
- SOS1 (Son of sevenless homolog 1) up-regulates the activity of HRAS as a guanine nucleotide exchange factor.
  Evidence (PMID 23132018; Homo sapiens): The enhancement of H-Ras GTP levels induced by oncogenic K-Ras was abrogated when the expression of endogenous Sos was suppressed, implicating Sos as an essential intermediate in the cross talk between oncogenic K-Ras and WT H-Ras.
- ITPR1 (Inositol 1,4,5-trisphosphate-gated calcium channel ITPR1) [receptor] up-regulates the quantity of calcium(2+) (small molecule) by chemical modification.
  Evidence (PMID 24646566; Homo sapiens): The key event in activation of fluid secretion is an increase in intracellular [ca2+] ([ca2+]i) triggered by ip3-induced release of ca2+ from er via the ip3r. ip3rs determine the site of initiation and the pattern of [ca2+]i signal in the cell.
- PDPK1 (3-phosphoinositide-dependent protein kinase 1) up-regulates the activity of AKT (protein family) by phosphorylation at Thr308 (KDGATMKtFCGTPEY).
  Evidence (PMID 9512493; Homo sapiens, muscle, skeletal muscle, myotube): The activation of PKBbeta and PKBamma by PDK11 was accompanied by the phosphorylation of the residues equivalent to Thr308 in PKBalpha, namely Thr309 (PKBbeta) and Thr305 (PKBgamma)
  Evidence (PMID 12808134; Mus musculus): Akt1 and akt2 are phosphorylated and activated by the protein kinase pdk1 at thr-308 or thr-309, respectively, in the activation t-loop, and further activation occurs through phosphorylation at ser-473 or ser-474, respectively. In this paper, we demonstrate that this is indeed the case, and report the purification and initial characterization of a 3 phosphoinositide-dependent protein kinase, pdk1, which activates pkb by phosphorylating it at thr308. Akt is directly phosphorylated and activated by pdk1. Akt/pkb activation requires the phosphorylation of thr308 in the activation loop by the phosphoinositide-dependent kinase 1 (pdk1).
  Evidence (PMID 15718470; Homo sapiens): Akt/PKB activation requires the phosphorylation of Thr308 in the activation loop by the phosphoinositide-dependent kinase 1 (PDK1) and Ser473 within the carboxyl-terminal hydrophobic motif by an unknown kinase.
- PDPK1 up-regulates AKT (protein family) by phosphorylation.
  Evidence (PMID 21798082; Homo sapiens): Positive feedback involves mtorc2, which phosphorylates akt at serine 473, a phosphorylation required for maximum activation of akt in addition to phosphorylation at threonine 308 by pdk1.
- HRAS (GTPase HRas) up-regulates BRAF by binding.
  Evidence (PMID 18098337; Homo sapiens): BRAF kinase is a downstream target of KRAS and activates the MAPK pathway.
  Evidence (PMID 7706312; Mus musculus, NIH-3T3 cell): Association of B-Raf with immobilized Ras occurred independently of prior stimulation of cells with serum, suggesting that primarily the production of GTP-Ras by mitogen stimulation is critical for the formation of B-Raf_GTP-Ras complexes.
- HRAS up-regulates the activity of BRAF by binding.
  Evidence (PMID 21779497; Homo sapiens): The raf family of proteins (raf-1, a-raf, and b-raf) is serine/threonine kinases that bind to the effector region of ras-gtp, thus inducing translocation of the protein to the plasma membrane. Once there, raf proteins are activated and phosphorylated by different protein kinases.
- calcium(2+) (small molecule) up-regulates CALM1 by chemical activation.
  Evidence (PMID 10448861; Mus musculus): Treatment with igf-1 or insulin and dexamethasone mobilizes intracellular calcium, activates the ca2+/calmodulin-dependent phosphatase calcineurin, and induces the nuclear translocation of the transcription factor nf-atc1.
- BRAF (Serine/threonine-protein kinase B-raf) up-regulates the activity of MEK1/2 (protein family) by phosphorylation.
  Evidence (PMID 8131746; Mus musculus): Activation of mek family kinases requires phosphorylation of two conserved ser/thr residueserine residues 218 and 222 of human mek1 are the primary sites for phosphorylation by c-raf.
  Evidence (PMID 8413257; in vitro): Raf-1 phosphorylation of MEK activated it, as judged by its ability to stimulate the phosphorylation of myelin basic protein by glutathione S-transferase-ERK1.
- BRAF up-regulates MEK1/2 (protein family) by phosphorylation.
  Evidence (PMID 8668348; Homo sapiens): We show that, consequently, b-raf interacts with mek-1 and mek-2 with a better affinity than does c-raf-1, thus strengthening the notion that b-raf is a stronger mek activator than c-raf-l.
- AKT (protein family: AKT1, AKT2, AKT3) down-regulates the activity of BAD by phosphorylation at Ser118 (GRELRRMsDEFVDSF), Ser99 (PFRGRSRsAPPNLWA).
  Evidence (PMID 9346240; Homo sapiens, neuron): Experiments in this study reveal that akt phosphorylates bad both in vitro and in vivo and that akt-mediated phosphorylation of bad effectively blocks bad induced cell death.[...] In addition, these findings implicate a particular phosphorylation site on bad, serine 136, in the suppression of bad-mediated death by akt.[...]The Phosphorylation of bad may lead to the prevention of cell death via a mechanism that involves the selective association of the phosphorylated forms of bad with 14-3-3 protein isoforms. Akt phosphorylates bad in vitro and in vivo we show that growth factor activation of the pi3'k/akt signaling pathway culminates in the phosphorylation of the bcl-2 family member bad, thereby suppressing apoptosis and promoting cell survival. Akt phosphorylates bad in vitro and in vivo erbb-mediated phosphorylation of bad by akt promotes survival by blocking the interaction of this pro-apoptotic molecule with bcl-2 and bcl-x proteins
- AKT (protein family) up-regulates the activity of NOS3 by phosphorylation at Ser615 (SYKIRFNsISCSDPL).
  Evidence (PMID 24379783; Homo sapiens, vascular endothelium): The phosphorylation of both S617 and S635 have also been shown to promote increased eNOS-derived NO release (Michell et al., 2002). The phosphorylaiton of S617 can be induced by PKA or Akt activity, and may serve to sensitize eNOS to calmodulin binding and modulate the phosphorylation of other eNOS sites
- AKT (protein family) up-regulates NOS3 by phosphorylation at Ser1177 (TSRIRTQsFSLQERQ).
  Evidence (PMID 11729179; Homo sapiens): Recently many investigators have shown that protein phosphorylation of enos by several serine/threonine kinases is a critical control step for no production by endothelial cells. Phosphorylation by amp kinase, akt (or protein kinase b), or protein kinase a on serine 1179 (bovine) or serine 1177 (human) of enos leads to enhanced activity of the enzyme and, thus, augmented production of no.
- CALM1 (Calmodulin-1) up-regulates the activity of NOS3 by binding.
  Evidence (PMID 24379783; Homo sapiens): Electrons flow from the C-terminal reductase domain of one NOS monomer to the N-terminal oxygenase domain of the other NOS monomer (Siddhanta et al., 1998). The primary mode of enzyme activation is the binding of calcium-bound calmodulin to the N-terminal CaM-binding domain. This facilitates a structure change and the flow of electrons from NADPH through the flavins to the oxygenase domain of the other eNOS monomer
- NOS3 (Nitric oxide synthase 3) up-regulates the quantity of nitric oxide (small molecule) by chemical modification.
  Evidence (PMID 24379783; Homo sapiens): Nitric oxide (NO) is a major mediator of endothelial function and is synthesized in endothelial cells by endothelial nitric oxide synthase (eNOS).
- BAD (Bcl2-associated agonist of cell death) down-regulates Proliferation (phenotype) (indirect).
  Evidence (PMID 23725574; Homo sapiens, NCI-H292 cell, NCI-H1299 cell, A-549 cell, NCI-H460 cell, SK-MES-1 cell): Our data suggested that increased expression of BAD enhance apoptosis and has negative influence on cell proliferation and tumor growth in NSCLC. Bad is a new potential target for tumor interventions.
- MEK1/2 (protein family: MAP2K2, MAP2K1) up-regulates the activity of ERK1/2 (protein family) by phosphorylation.
  Evidence (PMID 11730323; Mus musculus): Raf proteins have been shown to phosphorylate and activate MAPKKs (MAP kinase kinases) called MEKs (MAPK or ERK kinases) which in turn phosphorylate and activate MAPKs (MAP kinases) called ERKs
- MEK1/2 (protein family) up-regulates ERK1/2 (protein family) by phosphorylation.
  Evidence (PMID 11971971; Homo sapiens): Mapk1 is phosphorylated by map2k1/mek1 and map2k2/mek2 on thr-185 and tyr-187 in response to external stimuli like insulin or ngf. Both phosphorylations are required for activity.
- nitric oxide (small molecule) up-regulates Vascular_Permeability (phenotype) (indirect).
  Evidence (PMID 24078390; Homo sapiens, endothelial cell; VEGF pathway): After a period of controversial reports, evidence based on eNOS knockout mice and on eNOS-depleted EC established that microvascular hyperpermeability in response to an inflammatory challenge is regulated mainly by endothelial cells through eNOS-derived NO
- ERK1/2 (protein family: MAPK3, MAPK1) up-regulates Proliferation (phenotype) (indirect).
  Evidence (PMID 19819937; Homo sapiens): In addition to the JAK2–STAT5 pathway, the Ras GTPase–extracellular signal-regulated kinase (Ras–ERK) pathway has also been implicated in signaling of IL-5 and is important for IL-5-dependent cell survival, proliferation and differentiation of eosinophils.

Genes: AKT1, AKT2, AKT3, BAD, BRAF, CALM1, GRB2, HRAS, ITPR1, KDR, MAP2K1, MAP2K2, MAPK1, MAPK3, NOS3, PDPK1, PIK3CA, PIK3R1, PLCG1, PRKCA, PTK2, PXN, SOS1, VEGFA, VEGFC, VEGFD